Activation, Hepatic nuclear receptor(s) leads to Induction, Upregulation of glucuronyltransferase activity
Key event relationship 1205, AOP-Wiki
Upstream event: Activation, Hepatic nuclear receptor(s)
Downstream event: Induction, Upregulation of glucuronyltransferase activity

Taxa (evidence): African clawed frog

Part of:
- Hepatic nuclear receptor activation leading to altered amphibian metamorphosis (AOP 194)